Pathway: lipid IV(A) biosynthesis
Organism: Rhodopseudomonas palustris (strain HaA2)

Class: Glycolipid biosynthesis

Sub-pathway: lipid IV(A) from (3R)-3-hydroxytetradecanoyl-[acyl-carrier-protein] and UDP-N-acetyl-alpha-D-glucosamine
Step 6 of 6: Tetraacyldisaccharide 4'-kinase, gene lpxK (RPB_1856), UniProt Q2IYZ6, EC 2.7.1.130
  a lipid A disaccharide + ATP = a lipid IVA + ADP + H(+) [RHEA:67840]
  Evidence for the pathway: by sequence model
